MNXR202669: reaction in the MetaNetX namespace

Reaction: (2S)-2-hydroxy-2-methylheptanenitrile = heptan-2-one + hydrogen cyanide
Mass and charge balanced.
Compounds:
- (2S)-2-hydroxy-2-methylheptanenitrile (MNXM1379833; chebi:197346), C8H15NO, charge 0, SMILES CCCCC[C@](C)(O)C#N
- heptan-2-one (MNXM56141; chebi:5672), C7H14O, charge 0, SMILES CCCCCC(C)=O
- hydrogen cyanide (MNXM727657; chebi:18407), CHN, charge 0, SMILES [H]C#N

The same reaction in each source database:
- Rhea 77483: heptan-2-one + hydrogen cyanide = (2S)-2-hydroxy-2-methylheptanenitrile
